Mechanism of PB2 on the protective effect in liver fibrosis
Procyanidin B2 inhibits the activation of hepatic stellate cells and angiogenesis via the Hedgehog pathway during liver fibrosis. Jiao Feng, et al. J Cell Mol Med. 2019 Sep;23(9):6479-6493. PMC6714206, F7

Mechanism of PB2 on the protective effect in liver fibrosis. Liver fibrosis is mainly initiated by the activation of HSCs. The injured liver tissues can release Hh ligands to activate the Hh pathway, leading to the activation of HSCs, ECM deposition and angiogenesis during liver fibrosis. In the current study, PB2 directly inhibited the Hh signalling pathway, therefore down‐regulating the transcription of VEGF‐A, HIF‐1α, α‐SMA, Col‐1 and TGF‐β1 in HSCs to suppress the activation, ECM production and angiogenesis of HSCs, leading to the reversal of liver fibrosis

Possible Homo sapiens genes, matched automatically to the figure's text: VEGFA, SMO, GLI1
Possible Mus musculus genes, matched automatically to the figure's text: Vegfa, Smo, Gli1, Hif1a
